Organism: Homo sapiens

Receptors in cell-cell communication lists:
IGFLR1 (IGF-like family receptor 1): listed by CellPhoneDB (via LIANA), CellPhoneDB v5, CellTalkDB, ConnectomeDB2025, LIANA consensus, LRdb, NicheNet v2, OmniPath ligrecextra, Ramilowski 2015, connectomeDB2020, iTALK; Signaling by Insulin-like growth factor; ligand-receptor; secreted ligand; literature supported; growth factor; PMID 21454693

Ligand: IGFL1
Protein name: Insulin growth factor-like family member 1